Sulfate transporter (gene SLC26A2, UniProt Q9BEG8, BMDBP01352, locus 7q24)

Organism: Bos taurus
Type: enzyme
General function: Inorganic ion transport and metabolism
Specific function: Sulfate transporter. May play a role in endochondral bone formation.

Pathways:
Gastric Acid Production (SMP0119381)

Associated metabolites:
Sulfate